Relations of Homo sapiens DPF3 in PhosphoSitePlus, through Pathway Commons

DPF3 has its phosphorylation controlled by CSNK2A1 [PMID 24719451, 26582913].